Operon: ribA
Organism: Escherichia coli K-12 MG1655
Source: RegulonDB 14.5
Location: 1338570-1339160, reverse strand
Promoter sequences: the transcription start is the capital letter

Genes in order:
1. ribA (b1277): GTP cyclohydrolase 2

Transcription units:
- ribA, from promoter ribAp1 (sigma70), start -30 from ribA, sequence cgtgaacgatcgacgcgtcgtgattaggtgaaccccttctcgttatggcaaaataagccaAtacagaaccagcattatctg; activated by SoxS; ends at a mapped terminator. Weak evidence, PMID 8320220, 8709966.
- ribA, from promoter ribAp2 (sigma70), start -74 from ribA, sequence tgaaaacgccagttccaggaaaaattgacagatttgtgccattccgtgaacgatcgacgcGtcgtgattaggtgaacccct; ends at a mapped terminator. Weak evidence, PMID 8320220, 8709966.
